# 4-hydroxy-6-methylpretetramide,NADPH:oxygen oxidoreductase (12a-hydroxylating)
KEGG reaction R05462

Equation:
4-Hydroxy-6-methylpretetramide + NADPH + Oxygen + H+ <=> 4-Keto-anhydrotetracycline + NADP+ + H2O

Compounds:
  H2O (C00001, H2O)
  NADPH (C00005, C21H30N7O17P3)
  NADP+ (C00006, C21H29N7O17P3)
  Oxygen (C00007, O2)
  H+ (C00080, H)
  4-Keto-anhydrotetracycline (C06627, C20H15NO8)
  4-Hydroxy-6-methylpretetramide (C06628, C20H15NO7)

Substrate-product pairs:
  NADPH / NADP+ (RC00001)
  4-Keto-anhydrotetracycline / 4-Hydroxy-6-methylpretetramide (RC01388)

Pathways:
  Tetracycline biosynthesis (map00253)
  Biosynthesis of type II polyketide products (map01057)
  Metabolic pathways (map01100)
  Biosynthesis of secondary metabolites (map01110)

Modules:
  Tetracycline/oxytetracycline biosynthesis, pretetramide => tetracycline/oxytetracycline (M00780)
  Chlortetracycline biosynthesis, pretetramide => chlortetracycline (M00823)

Enzymes:
  4-hydroxy-6-methylpretetramide 12a-monooxygenase (EC 1.14.13.233)

Orthologs:
  6-methylpretetramide 4-monooxygenase / 4-hydroxy-6-methylpretetramide 12a-monooxygenase (oxyL, K14252)

Comment:
  following after R05463

Cross-references:
  RHEA: 50359

References:
  Pickens LB and Tang Y. Oxytetracycline biosynthesis. J Biol Chem 285:27509-15 (2010) PMID:20522541
  Zhang W et al. Identifying the minimal enzymes required for anhydrotetracycline biosynthesis. J Am Chem Soc 130:6068-9 (2008) PMID:18422316
  Wang P et al. Identification of OxyE as an ancillary oxygenase during tetracycline biosynthesis. Chembiochem 10:1544-50 (2009) PMID:19472250
